Organism: Saccharomyces cerevisiae S288C
EC: 1.-.-.-

Function
Required for hydroxylation of C-4 in the sphingoid moiety of ceramide. Involved in the response to syringomycin.

Reactions catalysed
2 Hydrogen Ion + Oxygen + ferrocytochrome b5 + Sphinganine => Water + Phytosphingosine + ferricytochrome b5

Enzyme or complex: dihydrosphingosine C-4 hydroxylase (Sphingolipid C4-hydroxylase SUR2, SUR2, UniProt P38992)